MVB12B-PDCD6-PDCD6IP-TSG101-VPS28-VPS37C complex
Homo sapiens, CORUM

Synonyms: ALIX-ALG-2-ESCRT-I(VPS37C) complex
Functions: protein transport
Cell line: HEK293T cells
Purification: pull down; affinity technology
Reference: PMID 23924735

Subunits (6):
- MVB12B (multivesicular body subunit 12B): Multivesicular body subunit 12B
- PDCD6 (programmed cell death 6): Programmed cell death protein 6
- PDCD6IP (programmed cell death 6 interacting protein): Programmed cell death 6-interacting protein
- TSG101 (tumor susceptibility 101): Tumor susceptibility gene 101 protein
- VPS28 (VPS28 subunit of ESCRT-I): Vacuolar protein sorting-associated protein 28 homolog
- VPS37C (VPS37C subunit of ESCRT-I): Vacuolar protein sorting-associated protein 37C
